A KEGG ortholog group

Reactions catalysed
* Phosphatidylethanolamine + G00141 <=> 1,2-Diacyl-sn-glycerol + G00151 (R05924)
* Phosphatidylethanolamine + G13044 <=> 1,2-Diacyl-sn-glycerol + G13152 (R12702)

Pathways
* Glycosylphosphatidylinositol (GPI)-anchor biosynthesis (map00563)
* Metabolic pathways (map01100)

Modules
* GPI-anchor biosynthesis, core oligosaccharide (M00065)

Diseases
* Autosomal recessive intellectual developmental disorder (H00768)
* Inherited glycosylphosphatidylinositol deficiencies (H01489)

This ortholog is ethanolamine phosphate transferase 2 subunit G.
KEGG ortholog K05310
Symbol: PIGG, GPI7
EC: 2.7.-.-

Genes in model organisms
* Homo sapiens (human): PIGG
* Mus musculus (house mouse): Pigg
* Drosophila melanogaster (fruit fly): PIG-G
* Caenorhabditis elegans (nematode): pigg-1
* Saccharomyces cerevisiae (budding yeast): LAS21
* Arabidopsis thaliana (thale cress): AT2G22530
* Rattus norvegicus (rat): Pigg
* Danio rerio (zebrafish): pigg
* Schizosaccharomyces pombe (fission yeast): gpi7
* Oryza sativa japonica (Japanese rice): 9267717

Cross-references
* GO: 0051267

References
* Shishioh N et al. GPI7 is the second partner of PIG-F and involved in modification of glycosylphosphatidylinositol. J Biol Chem 280:9728-34 (2005) doi:10.1074/jbc.M413755200
